Families of one transporter superfamily:

1.E.1 - The P21 Holin S (P21 Holin) Family
1.E.6 - The T7 Holin (T7 Holin) Family
1.E.7 - The HP1 Holin (HP1 Holin) Family
1.E.25 - The Pseudomonas phage F116 Holin (F116 Holin) Family
1.E.50 - The Beta-Proteobacterial Holin (BP-Hol) Family

This is Holin II Superfamily (Transporter Classification Database).